EGLN3: innate immunity interactions
Curated in InnateDB. Organism: Homo sapiens.

ARNT interacts with EGLN3 (physical association). anti tag coimmunoprecipitation, epithelial cell, embryonic kidney cell line, PMID 24145445
EGLN3 interacts with EGLN1 (physical association). affinity chromatography technology, PMID 16958618; anti tag coimmunoprecipitation, epithelial cell, embryonic kidney cell line, PMID 24145445
EGLN3 interacts with EGLN2 (physical association). affinity chromatography technology, PMID 16958618; anti tag coimmunoprecipitation, epithelial cell, embryonic kidney cell line, PMID 24145445
EGLN3 interacts with EPAS1 (physical association). pull down, PMID 17353276; affinity chromatography technology, PMID 23275444
FKBP8 interacts with EGLN3 (physical association). anti tag coimmunoprecipitation, epithelial cell, embryonic kidney cell line, PMID 24145445
HIF1A interacts with EGLN3 (physical association). anti bait coimmunoprecipitation, PMID 16511565; pull down, PMID 17353276; anti tag coimmunoprecipitation, epithelial cell, embryonic kidney cell line, PMID 24145445; affinity chromatography technology, PMID 24015760